Pathway: glyoxylate cycle
Organism: Brucella abortus (strain S19)

Class: Carbohydrate metabolism

Sub-pathway: (S)-malate from isocitrate
Step 2 of 2: Malate synthase G, gene glcB (BAbS19_I15560), UniProt B2S793, EC 2.3.3.9
  glyoxylate + acetyl-CoA + H2O = (S)-malate + CoA + H(+) [RHEA:18181]
  Cofactors: Mg(2+)
  Location: Cytoplasm
  Function: Involved in the glycolate utilization. Catalyzes the condensation and subsequent hydrolysis of acetyl-coenzyme A (acetyl-CoA) and glyoxylate to form malate and CoA.
  Evidence for the pathway: by sequence model
